MNXR206926: reaction in the MetaNetX namespace

Reaction: 2 NADH (MNXM10) + sulfasalazine (MNXM1108496) + H(+) (MNXM1) = 5-amino-2-hydroxybenzoate (MNXM19283) + sulfapyridine (MNXM82991) + 2 NAD(+) (MNXM8)
Mass and charge balanced.
Compounds:
- NADH (MNXM10; chebi:57945), C21H27N7O14P2, charge -2, SMILES NC(=O)C1=CN([C@@H]2O[C@H](COP(=O)([O-])OP(=O)([O-])OC[C@H]3O[C@@H](N4C=NC5=C4N=CN=C5N)[C@H](O)[C@@H]3O)[C@@H](O)[C@H]2O)C=CC1
- sulfasalazine (MNXM1108496; chebi:9334), C18H14N4O5S, charge 0, SMILES O=C(O)C1=C(O)C=CC(/N=N/C2=CC=C(S(=O)(=O)NC3=CC=CC=N3)C=C2)=C1
- H(+) (MNXM1; mnx:PROTON), H, charge 1, SMILES [H+]
- 5-amino-2-hydroxybenzoate (MNXM19283; chebi:20551), C7H6NO3, charge -1, SMILES NC1=CC=C(O)C(C(=O)[O-])=C1
- sulfapyridine (MNXM82991; chebi:132842), C11H11N3O2S, charge 0, SMILES NC1=CC=C(S(=O)(=O)NC2=NC=CC=C2)C=C1
- NAD(+) (MNXM8; chebi:57540), C21H26N7O14P2, charge -1, SMILES NC(=O)C1=CC=C[N+]([C@@H]2O[C@H](COP(=O)([O-])OP(=O)([O-])OC[C@H]3O[C@@H](N4C=NC5=C4N=CN=C5N)[C@H](O)[C@@H]3O)[C@@H](O)[C@H]2O)=C1

The same reaction in each source database:
- VMH SSZ_AR_NAD: 3 h + 2 Nicotinamide adenine dinucleotide - reduced + Sulfasalazine => 2 Nicotinamide adenine dinucleotide + 5-Aminosalicylic Acid (Mesalamine) + Sulfapyridine
